Data on one enzyme class from the literature (BRENDA) (part 5 of 5)
Reaction: ATP + UTP + L-glutamine = ADP + phosphate + CTP + L-glutamate

pH range:
- 7-10 (ammonia-dependent activity rises linearly from pH 7 to pH 10); Escherichia coli [Zalkin 1985]
- 7.3 (assay at); Trypanosoma brucei [Fijolek 2007]
- 7.3-9.5 (pH 7.3: about 35% of maximal activity, pH 9.5: about 40% of maximal activity); Mus musculus [Kizaki 1981]
- 7.5-9 (pH 7.5: about 70% of maximal activity, pH 9.0: about 55% of maximal activity, dUTP-dependent activity); Saccharomyces cerevisiae [Pappas 1999]
- 8.2; Escherichia coli [Long 1978]

Temperature optimum:
- 37 °C (assay at); Escherichia coli, Trypanosoma brucei, Homo sapiens [MacLeod 2006, Fijolek 2007, Higgins 2007, Choi 2007, Lunn 2007, Braun 2007, Lunn 2008]
- 65 °C; Anoxybacillus gonensis [Sandalli 2014]

Temperature range:
- 70 °C (63% of maximum activity); Anoxybacillus gonensis [Sandalli 2014]
- 75 °C (50% of maximum activity); Anoxybacillus gonensis [Sandalli 2014]

pI:
- 5.4; Escherichia coli [van Kuilenburg 2000a]
- 5.5; Escherichia coli [Long 1978]
- 5.6-5.9; Saccharomyces cerevisiae [van Kuilenburg 2000a]
- 5.7; Saccharomyces cerevisiae [van Kuilenburg 2000a]
- 5.9; Homo sapiens [van Kuilenburg 2000a]
- 6.1; Mus musculus [van Kuilenburg 2000a]
- 6.5; Homo sapiens [van Kuilenburg 2000a]

pH stability:
- 10.3-10.4 (rapid denaturation at); Escherichia coli [Zalkin 1985]

Thermal stability:
- reversible cold lability; Escherichia coli [Anderson 1983]
- 65 °C (stable up to 5 min); Anoxybacillus gonensis [Sandalli 2014]

Stability:
- 2-mercaptoethanol is required for optimal stabilization of enzyme activity; Mus musculus [Kizaki 1981]
- the enzyme is stable in absence of ATP and UTP; Lactococcus lactis [Willemoes 2003]
- the tetramer is very stable even at dilute enzyme concentrations; Lactococcus lactis [Wadskov-Hansen 2001]

Storage:
- -20°C, 30% glycerol, 100 mM 2-mercaptoethanol, 40% loss of activity after 4 weeks; Mus musculus [Kizaki 1981]
- -20°C, purified enzyme is stable for months; Escherichia coli [Anderson 1983]
- -20°C, stable for several months; Lactococcus lactis [Wadskov-Hansen 2001]
- -80°C, 30% glycerol, 100 mM 2-mercaptoethanol, 65% of the original activity is retained after 4 weeks; Mus musculus [Kizaki 1981]
- -80°C, stable for at least 6 months; Saccharomyces cerevisiae [Park 2003]
- 4°C, 30% glycerol, 100 mM 2-mercaptoethanol, 65% loss of activity after 4 weeks; Mus musculus [Kizaki 1981]
- 4°C, enzyme concentration 1-4 mg/ml, 20 mM sodium phosphate buffer, pH 7.2, 2 mM L-glutamine, 1 mM EDTA, 70 mM 2-mercaptoethanol, 20% glycerol, stable for 3 months; Escherichia coli [Long 1978]

Crystal structure:
- 2.3 A resolution crystal structure of apoenzyme using Hg-multiwavelength anomalous dispersion phasing, vapor diffusion method, crystals belong to space group P2(1)2(1)2(1), in which each bifunctional monomer contains a dethiobiotin synthetase-like amidoligase N-terminal domain and a type 1 glutamine amidotransferase C-terminal domain; Escherichia coli [Endrizzi 2004]
- crystal structure analysis discloses a homotetrameric structure and each active site is formed by three different subunits. Sulfate ions bound to the active sites indicate the positions of phosphate-binding sites for the substrates ATP and UTP and the feedback inhibitor CTP. Together with earlier structures of bacterial CTPS, the human CTPS structure provides an extended understanding of the structurefunction relationship of CTPS-family members; Homo sapiens [Kursula 2006]
- crystal structures of Thermus thermophilus HB8 CTP synthetase as a tetramer in its native form, CTP synthetase as complex with 3 SO42- and CTP synthetase as a complex with glutamine. Crystallization at 20 °C using vapor-diffusion method. The space group is I222 with cell dimensions of a = 90.4 A, b = 117.1 A and c = 142.3 A; Thermus thermophilus HB8 [Goto 2004]
- dimeric form of CTP synthase at 2.5 A resolution. A comparison of the dimeric interface with the intermolecular interfaces in the tetrameric structures of Thermus thermophilus CTP synthase and Escherichia coli CTP synthase shows that the dimeric interfaces are almost identical in the three systems. Residues that are involved in the tetramerization of Sulfolobus solfataricus CTP synthase all have large thermal parameters in the dimeric form and undergo substantial movement upon tetramerization; Saccharolobus solfataricus [Lauritsen 2011]
- hanging-drop vapour-diffusion technique; Thermus thermophilus [Goto 2003]
- the protein is crystallized by the hanging-drop method, equilibrating 1 ml protein solution and 1 ml of a solution containing 0.1 M Tris pH 8.8, 1.2 M (NH4)2SO4 and 50 mM malonic acid against 0.5 ml of a well solution containing 0.1 M Tris pH 8.8 and 1.2 M (NH4)2SO4. Crystals with a maximum dimension of 0.03 nm formed in 3 d; Homo sapiens [Kursula 2006]

Cloning:
- a carboxyl-terminal FLAG sequence is introduced after insertion of human CTPS1 into pCDNA 4 myc/his, expression by transient transfection of human embryonic kidney (HEK) 293 cells; Homo sapiens [Higgins 2007]
- cDNA encoding the synthetase domain of human CTPS (isoform 1) is subcloned into the pNIC-Bsa4 vector, the resulting construct codes for a protein with an N-terminal hexahistidine tag with an integrated TEV protease-cleavage site, the entire plasmid is transformed in Escherichia coli BL-21; Homo sapiens [Kursula 2006]
- cloned in Escherichia coli as a histidine-tagged fusion protein; Escherichia coli [Lunn 2007]
- cloned in Escherichia coli BL-21 as an N-terminal 6xHis-tag fusion protein; Escherichia coli [MacLeod 2006]
- expressed in Escherichia coli BL21(DE3) cells; Trypanosoma brucei, Mus musculus, Homo sapiens, Drosophila melanogaster [Steeves 2011, Gou 2014, Azzam 2013]
- expression in a ura7ura8 double mutant that lacks CTP synthetase activity; Saccharomyces cerevisiae [Park 2003]
- expression in Escherichia coli; Plasmodium falciparum, Anoxybacillus gonensis [Yuan 2005, Sandalli 2014]
- expression of the human type II CTP synthetase gene in the CTP synthetase-deficient mutant Escherichia coli JF618 completely abolishes the need for exogenous cytidine for their survival; Homo sapiens [van Kuilenburg 2000b]
- expression of the mutant enzyme D149E in Escherichia coli; Chlamydia trachomatis [Wylie 1996a]
- expression of wild-type and mutant enzymes in HEK-293 cells, co-expression with GST-tagged Xenopus laevis peptidyl prolyl isomerase Pin1; Homo sapiens [Higgins 2008]
- functional expression of human CTPS1 and CTPS2 genes that encode CTP synthetase enzymes in enzyme-deficient Saccharomyces cerevisiae ura7D/ura8D double mutant, complementation; Homo sapiens [Chang 2008]
- genes ura7D and ura8D, DNA and amino acid sequence determination and analysis, expression analysis; Saccharomyces cerevisiae [Chang 2008]
- human CTP synthetase 1 is expressed and purified from a Saccharomyces cerevisiae ura7delta ura8delta double mutant that lacks CTP synthetase activity; Homo sapiens [Choi 2007]
- overexpression as a hexahistidine-tagged form; Escherichia coli [Bearne 2001]
- protein is expressed as a His6-tagged wild type human CTP synthetase 1 fusion protein in Escherichia coli; Homo sapiens [Chang 2007]
- protein is expressed as a His6-tagged wild type human CTP synthetase 1 fusion protein in Saccharomyces cerevisiae; Homo sapiens [Chang 2007]
- synthetase-His6-TEV protease site-tagged Trypanosoma brucei CTP synthetase is expressed in BL21(DE3) pLysS bacteria; Trypanosoma brucei [Fijolek 2007]
- wild-type and L109A recombinant enzyme are expressed in Escherichia coli BL21(DE3); Escherichia coli [Lunn 2004]

Purification:
- by using talon metal affinity resin, a glass Econo-Column and a Sephadex G-50 column. Proteolysis is performed at 23°C for 40 min. The protein solution is then loaded again on a Talon resin column but this time the flow-through, containing CTPS without His tag, is collected. Finally the protein is loaded onto a 0.2-ml SourceQ15 medium column.; Trypanosoma brucei [Fijolek 2007]
- enzyme is purified by gel filtration on a HiLoad 26/60 Superdex 200 column. Active fractions are pooled and applied to a Mono Q HR 5/5 column. Final purifications step is performed on a HiLoad 26/60 Superdex 75 column. The isolated EcCTPS is found >90% pure as judged by SDS-PAGE and ESI-MS.; Escherichia coli [Braun 2007]
- His6-tagged human CTP synthetase 1 is purified by loading onto a Ni2+-NTA column; Homo sapiens [Choi 2007]
- His6-tagged wild type and mutant human CTP synthetase 1 enzymes are expressed and purified from yeast cell extracts with Ni2+-NTA resin; Homo sapiens [Chang 2007]
- His6-tagged wild type human CTP synthetase 1 is expressed and purified from Escherichia coli by Ni2+-NTA chromatography and with PorosHQ-ion-exchange chromatography; Homo sapiens [Chang 2007]
- Ni2+-IDA resin column chromatography; Trypanosoma brucei, Mus musculus, Homo sapiens, Drosophila melanogaster [Steeves 2011, Gou 2014, Azzam 2013]
- partial; Mus musculus [Kang 1989]
- protein is purified by using HisTrap HP and Superdex 75 columns; Homo sapiens [Kursula 2006]
- recombinant wild-type and mutant enzyme L109A; Escherichia coli [Lunn 2004]
- the soluble histidine-tagged CTPS is purified using metal ion affinity chromatography and the histidine tag is subsequently removed using thrombin-catalyzed cleavage; Escherichia coli [Lunn 2007]
- wild-type and mutant enzymes S63A, S330A, S254A and S454A; Saccharomyces cerevisiae [Park 2003]

Application:
- analysis (fast assay allows the processing of a large number of samples); Bos taurus [Kuilenburg 1994]
- drug development (CTP is a recognized target for the development of anticancer, antiviral, and antiprotozoal agents); Escherichia coli [Roy 2010]
- drug development (daily injection of acivicin in trypanosome-infected mice suppresses the infection up to one month without any significant loss of weight. Experiments with cultured bloodstream Trypanosoma brucei shows that acivicin is trypanocidal if present at 0.001 nM concentration for at least 4 d. Acivicin may qualify as a drug with desirable properties, i.e. cure within 7 d, according to the current Target Product Profiles of WHO and DNDi); Trypanosoma brucei [Fijolek 2007]
- drug development (modifying 2-aminopurine or 2-aminopurine riboside may serve as an effective strategy for developing CTPS inhibitors); Escherichia coli [Lunn 2007]
- drug development (structure serves as a basis for structure-based design of anti-proliferative inhibitors); Homo sapiens [Kursula 2006]
- medicine (glutamine deficiency induces CTPS cytoophidia in human Huh-7 cells. CTPS cytoophidia are found in various human cancers and some noncancerous tissues. Among 203 tissue samples of hepatocellular carcinoma, 28% exhibited many cytoophidia, whereas no cytoophidia are detected in adjacent noncancerous hepatocytes for all samples); Homo sapiens [Chang 2017]
- medicine (the enzyme is an target for treatment of African sleeping sickness because the trypanosomes, unlike mammalian cells, cannot compensate for the inhibition of CTP synthetase by the salvage of cytidine. The CTP synthetase inhibitors 6-diazo-5-oxo-L-norleucine and alpha-amino-3-chloro-4,5-dihydro-5-isoxazoleacetic acid reduce the parasite CTP level even further and inhibit trypanosome proliferation in vitro and in Trypanosoma brucei-infected mice); Trypanosoma brucei [Hofer 2001]

Enzyme: EC 6.3.4.2: CTP synthase (glutamine hydrolysing).
Names used:
- CTP synthase; Escherichia coli, Trypanosoma brucei, Mus musculus, Homo sapiens, Drosophila melanogaster [Lunn 2007, Lunn 2008, Steeves 2011, Gou 2014, Azzam 2013]
- CTP synthase 1; Saccharomyces cerevisiae [Noree 2014]
- CTP synthetase; Thermus thermophilus HB8, Trypanosoma brucei, Escherichia coli, Homo sapiens, Saccharomyces cerevisiae [Goto 2004, Fijolek 2007, Braun 2007, Chang 2008]
- CTP synthetase 1; Homo sapiens [Chang 2007, Choi 2007, Higgins 2008]
- CTPS; Escherichia coli, Trypanosoma brucei, Homo sapiens, Saccharomyces cerevisiae, Mus musculus, Drosophila melanogaster [Endrizzi 2004, MacLeod 2006, Fijolek 2007, Lunn 2007, Lunn 2008, Chang 2008, Roy 2010, Steeves 2011, Gou 2014, Strochlic 2014]
- CTPS1; Homo sapiens [Higgins 2007, Choi 2007, Higgins 2008, Chang 2008, Kassel 2010]
- CTPS2; Homo sapiens [Chang 2008, Kassel 2010]
- CTPsyn; Drosophila melanogaster [Azzam 2013, Huang 2017]
- CTS; Homo sapiens [Kursula 2006]
- cytidine 5'-triphosphate synthase; Escherichia coli [Lunn 2007, Lunn 2008]
- cytidine 5'-triphosphate synthetase; Escherichia coli [MacLeod 2006]
- cytidine triphosphate synthetase; Homo sapiens [Kursula 2006, Higgins 2007]
- cytidine triphosphate synthetase 1; Homo sapiens [Higgins 2008]
- EcCTPS; Escherichia coli [Braun 2007]
- pfCTP synthetase; Plasmodium falciparum [Yuan 2005]
- PyrG; Anoxybacillus gonensis [Sandalli 2014]
- URA7; Saccharomyces cerevisiae [Noree 2014]
- UTP:ammonia ligase (ADP-forming); Escherichia coli [Lunn 2007]

References:
[Bearne 2001] Bearne, S.L.; Hekmat, O.; Macdonnell, J.E. Inhibition of Escherichia coli CTP synthase by glutamate gamma-semialdehyde and the role of the allosteric effector GTP in glutamine hydrolysis (2001), Biochem. J., 356, 223-232.
[van Kuilenburg 2000a] van Kuilenburg, A.B.; Meinsma, R.; Vreken, P.; Waterham, H.R.; van Gennip, A.H. Identification of a cDNA encoding an isoform of human CTP synthetase (2000), Biochim. Biophys. Acta, 1492, 548-552.
[Willemoes 2003] Willemoes, M.; Larsen, S. Substrate inhibition of Lactococcus lactis cytidine 5'-triphosphate synthase by ammonium chloride is enhanced by salt-dependent tetramer dissociation (2003), Arch. Biochem. Biophys., 413, 17-22.
[van Kuilenburg 2000b] van Kuilenburg, A.B.P.; Meinsma, R.; Vreken, P.; Waterham, H.R.; van Gennip, A.H. Isoforms of human CTP synthetase (2000), Adv. Exp. Med. Biol., 486, 257-261.
[Hofer 2001] Hofer, A.; Steverding, D.; Chabes, A.; Brun, R.; Thelander, L. Trypanosoma brucei CTP synthetase: a target for the treatment of African sleeping sickness (2001), Proc. Natl. Acad. Sci. USA, 98, 6412-6416.
[Park 2003] Park, T.S.; O'Brien, D.J.; Carman, G.M. Phosphorylation of CTP synthetase on Ser36, Ser330, Ser354, and Ser454 regulates the levels of CTP and phosphatidylcholine synthesis in Saccharomyces cerevisiae (2003), J. Biol. Chem., 278, 20785-20794.
[Wadskov-Hansen 2001] Wadskov-Hansen, S.L.; Willemoes, M.; Martinussen, J.; Hammer, K.; Neuhard, J.; Larsen, S. Cloning and verification of the Lactococcus lactis pyrG gene and characterization of the gene product, CTP synthase (2001), J. Biol. Chem., 276, 38002-38009.
[Pappas 1999] Pappas, A.; Park, T.S.; Carman, G.M. Characterization of a novel dUTP-dependent activity of CTP synthetase from Saccharomyces cerevisiae (1999), Biochemistry, 38, 16671-16677.
[Goto 2003] Goto, M.; Omi, R.; Hoseki, J.; Nakagawa, N.; Miyahara, I.; Hirotsu, K. Expression, purification and preliminary X-ray characterization of CTP synthetase from Thermus thermophilus HB8 (2003), Acta Crystallogr. Sect. D, 59, 551-553.
[Zalkin 1985] Zalkin, H. CTP synthetase (1985), Methods Enzymol., 113, 282-287.
[Anderson 1983] Anderson, P.M. CTP synthetase from Escherichia coli: an improved purification procedure and characterization of hysteretic and enzyme concentration effects on kinetic properties (1983), Biochemistry, 22, 3285-3292.
[Kizaki 1981] Kizaki, H.; Sakurada, T.; Weber, G. Purification and properties of CTP synthetase from Ehrlich ascites tumor cells (1981), Biochim. Biophys. Acta, 662, 48-54.
[Long 1978] Long, C.; Koshland jr., D.E. Cytidine triphosphate synthetase (1978), Methods Enzymol., 51, 79-83.
[Wylie 1996a] Wylie, J.L.; Wang, L.L.; Tipples, G.; McClarty, G. A single point mutation in CTP synthetase of Chlamydia trachomatis confers resistance to cyclopentenyl cytosine (1996), J. Biol. Chem., 271, 15393-15400.
[Kuilenburg 1994] Kuilenburg, A.B.P.; Elzinga, L.; van den Berg, A.A.; Slingerland, R.J.; van Gennip, A.H. A fast and novel assay of CTP synthetase. Evidence for hysteretic properties of the mammalian enzyme (1994), Anticancer Res., 14, 411-416.
[Kang 1989] Kang, G.J.; Cooney, D.A.; Moyer, J.D.; Kelley, J.A.; Kim, H.Y.; Marquez, V.E.; Johns, D.G. Cyclopentenylcytosine triphosphate. Formation and inhibition of CTP synthetase (1989), J. Biol. Chem., 264, 713-718.
[Endrizzi 2004] Endrizzi, J.A.; Kim, H.; Anderson, P.M.; Baldwin, E.P. Crystal structure of Escherichia coli cytidine triphosphate synthetase, a nucleotide-regulated glutamine amidotransferase/ATP-dependent amidoligase fusion protein and homologue of anticancer and antiparasitic drug targets (2004), Biochemistry, 43, 6447-6463.
[Lunn 2004] Lunn, F.A.; Bearne, S.L. Alternative substrates for wild-type and L109A E. coli CTP synthases: kinetic evidence for a constricted ammonia tunnel (2004), Eur. J. Biochem., 271, 4204-4212.
[Yuan 2005] Yuan, P.; Hendriks, E.F.; Fernandez, H.R.; O'Sullivan, W.J.; Stewart, T.S. Functional expression of the gene encoding cytidine triphosphate synthetase from Plasmodium falciparum which contains two novel sequences that are potential antimalarial targets (2005), Mol. Biochem. Parasitol., 143, 200-208.
[Goto 2004] Goto, M.; Omi, R.; Nakagawa, N.; Miyahara, I.; Hirotsu, K. Crystal structures of CTP synthetase reveal ATP, UTP, and glutamine binding sites (2004), Structure, 12, 1413-1423.
[Kursula 2006] Kursula, P.; Flodin, S.; Ehn, M.; Hammarstroem, M.; Schueler, H.; Nordlund, P.; Stenmark, P. Structure of the synthetase domain of human CTP synthetase, a target for anticancer therapy (2006), Acta Crystallogr. Sect. F, 62, 613-617.
[MacLeod 2006] MacLeod, T.J.; Lunn, F.A.; Bearne, S.L. The role of lysine residues 297 and 306 in nucleoside triphosphate regulation of E. coli CTP synthase: inactivation by 2,3-dialdehyde ATP and mutational analyses (2006), Biochim. Biophys. Acta, 1764, 199-210.
[Fijolek 2007] Fijolek, A.; Hofer, A.; Thelander, L. Expression, purification, characterization, and in vivo targeting of trypanosome CTP synthetase for treatment of African sleeping sickness (2007), J. Biol. Chem., 282, 11858-11865.
[Chang 2007] Chang, Y.F.; Martin, S.S.; Baldwin, E.P.; Carman, G.M. Phosphorylation of human CTP synthetase 1 by protein kinase C: identification of Ser(462) and Thr(455) as major sites of phosphorylation (2007), J. Biol. Chem., 282, 17613-17622.
[Higgins 2007] Higgins, M.J.; Graves, P.R.; Graves, L.M. Regulation of human cytidine triphosphate synthetase 1 by glycogen synthase kinase 3 (2007), J. Biol. Chem., 282, 29493-29503.
[Choi 2007] Choi, M.G.; Carman, G.M. Phosphorylation of human CTP synthetase 1 by protein kinase A: identification of Thr455 as a major site of phosphorylation (2007), J. Biol. Chem., 282, 5367-5377.
[Lunn 2007] Lunn, F.A.; Macdonnell, J.E.; Bearne, S.L. Structural requirements for the activation of Escherichia coli CTP synthase by the allosteric effector GTP are stringent, but requirements for inhibition are Lax (2007), J. Biol. Chem., 283, 2010-2020.
[Braun 2007] Braun, O.; Knipp, M.; Chesnov, S.; Vasak, M. Specific reactions of S-nitrosothiols with cysteine hydrolases: A comparative study between dimethylargininase-1 and CTP synthetase (2007), Protein Sci., 16, 1522-1534.
[Lunn 2008] Lunn, F.A.; Macleod, T.J.; Bearne, S.L. Mutational analysis of conserved glycine residues 142, 143 and 146 reveals Gly(142) is critical for tetramerization of CTP synthase from Escherichia coli (2008), Biochem. J., 412, 113-121.
[Higgins 2008] Higgins, M.J.; Loiselle, D.; Haystead, T.A.; Graves, L.M. Human cytidine triphosphate synthetase 1 interacting proteins (2008), Nucleosides Nucleotides Nucleic Acids, 27, 850-857.
[Chang 2008] Chang, Y.F.; Carman, G.M. CTP synthetase and its role in phospholipid synthesis in the yeast Saccharomyces cerevisiae (2008), Prog. Lipid Res., 47, 333-339.
[Roy 2010] Roy, A.C.; Lunn, F.A.; Bearne, S.L. Inhibition of CTP synthase from Escherichia coli by xanthines and uric acids (2010), Bioorg. Med. Chem. Lett., 20, 141-144.
[Lauritsen 2011] Lauritsen, I.; Willemoes, M.; Jensen, K.F.; Johansson, E.; Harris, P. Structure of the dimeric form of CTP synthase from Sulfolobus solfataricus (2011), Acta Crystallogr. Sect. F, 67, 201-208.
[Kassel 2010] Kassel, K.M.; Au, d.a..R.; Higgins, M.J.; Hines, M.; Graves, L.M. Regulation of human cytidine triphosphate synthetase 2 by phosphorylation (2010), J. Biol. Chem., 285, 33727-33736.
[Steeves 2011] Steeves, C.H.; Bearne, S.L. Activation and inhibition of CTP synthase from Trypanosoma brucei, the causative agent of African sleeping sickness (2011), Bioorg. Med. Chem. Lett., 21, 5188-5190.
[Gou 2014] Gou, K.M.; Chang, C.C.; Shen, Q.J.; Sung, L.Y.; Liu, J.L. CTP synthase forms cytoophidia in the cytoplasm and nucleus (2014), Exp. Cell Res., 323, 242-253.
[Azzam 2013] Azzam, G.; Liu, J.L. Only one isoform of Drosophila melanogaster CTP synthase forms the cytoophidium (2013), PLoS Genet., 9, e1003256.
[Strochlic 2014] Strochlic, T.I.; Stavrides, K.P.; Thomas, S.V.; Nicolas, E.; OReilly, A.M.; Peterson, J.R. Ack kinase regulates CTP synthase filaments during Drosophila oogenesis (2014), EMBO Rep., 15, 1184-1191 .
[Huang 2017] Huang, Y.; Wang, J.J.; Ghosh, S.; Liu, J.L. Critical roles of CTP synthase N-terminal in cytoophidium assembly (2017), Exp. Cell Res., 354, 122-133 .
[Chang 2017] Chang, C.C.; Jeng, Y.M.; Peng, M.; Keppeke, G.D.; Sung, L.Y.; Liu, J.L. CTP synthase forms the cytoophidium in human hepatocellular carcinoma (2017), Exp. Cell Res., 361, 292-299 .
[Noree 2014] Noree, C.; Monfort, E.; Shiau, A.K.; Wilhelm, J.E. Common regulatory control of CTP synthase enzyme activity and filament formation (2014), Mol. Biol. Cell, 25, 2282-2290 .
[Sandalli 2014] Sandalli, C.; Saral, A.; Uelker, S.; Karaoglu, H.; Belduez, A.; Copur Cicek, A. Cloning, expression, and characterization of a novel CTP synthase gene from Anoxybacillus gonensis G2 (2014), Turk. J. Biol., 38, 111-117 .